Vmn1r229 (MGI:MGI:2159615)
GO-CAM causal activity model. Organism: Mus musculus.

Annotated activities:
- Vmn1r229 acts causally upstream of or within response to pheromone [PMID 11802169]
- Vmn1r229 has pheromone binding [PMID 11802169]
- Vmn1r229 has pheromone receptor activity [PMID 11802169]
Other statements:
- Vmn1r229 (located in plasma membrane) [PMID 11802169]